One subsystem of Pseudomonas aeruginosa UCBPP-PA14 (BioModels MODEL2106110001), a genome-scale metabolic model of Pseudomonas aeruginosa UCBPP-PA14: 1 reaction and 1 gene.

1. ALDD1, EC 1.2.1.46
   H2O + NAD + Formaldehyde → NADH + Formate + 2 H+  (cytosol)
   Genes: fdhA
   Rhea 16425, 16426; KEGG R00604; MetaNetX MNXR651

Subsystem: Methane metabolism